Dinitrochlorobenzene
Pagrus major, Comparative Toxicogenomics Database, MeSH D004137

Interactions in context:
- GSTA1 protein affects the metabolism of Dinitrochlorobenzene (PMID 15946636)
- GSTA2 protein affects the metabolism of Dinitrochlorobenzene (PMID 15946636)
